Pathway figure: Model of ABA-regulated anthocyanin biosynthesis during Lycium fruit ripening
Paper: ABA mediates development-dependent anthocyanin biosynthesis and fruit coloration in Lycium plants. Gen Li, et al. BMC Plant Biol. 2019;19:317. PMC6631627, F8
Automatic matches of the figure's words to Homo sapiens gene names (unchecked): MYB

Caption: Model of ABA-regulated anthocyanin biosynthesis during Lycium fruit ripening. The developmental cues transcriptionally activates LbNCED1 and thus enhances endogenous ABA accumulation. This accumulation is followed by the transcriptional stimulation of the MYB-bHLH-WD40 transcription factor complex, upregulation of the expression of structural genes involved in the flavonoid biosynthetic pathway, and finally promotion of anthocyanin production and fruit coloration
